Equation: 4 2-aminophenol + 3 O2 = 2 2-aminophenoxazin-3-one + 6 H2O
Participants:
- 4 x 2-aminophenol: CHEBI:18112; formula C6H7NO, charge 0; SMILES Nc1ccccc1O
- 3 x O2 [dioxygen]: CHEBI:15379; formula O2, charge 0; SMILES O=O
- 2 x 2-aminophenoxazin-3-one: CHEBI:17293; formula C12H8N2O2, charge 0; SMILES Nc1cc2nc3ccccc3oc-2cc1=O
- 6 x H2O [water]: CHEBI:15377; formula H2O, charge 0; SMILES O
Reaction SMILES (left to right): NC1=C(O)C=CC=C1.NC1=C(O)C=CC=C1.NC1=C(O)C=CC=C1.NC1=C(O)C=CC=C1.O=O.O=O.O=O>>NC1=C/C2=N/C3=CC=CC=C3OC2=CC1=O.NC1=C/C2=N/C3=CC=CC=C3OC2=CC1=O.[H]O[H].[H]O[H].[H]O[H].[H]O[H].[H]O[H].[H]O[H]
Status: approved, chemically balanced.

Enzymes curated in Swiss-Prot (2 proteins, 2 organisms):
- Streptomyces antibioticus: phsA (Q53692; experimental; PMID:2477054, PMID:4118295)
- Streptomyces griseus subsp. griseus (strain JCM 4626 / CBS 651.72 / NBRC 13350 / KCC S-0626 / ISP 5235): griF (B1VTI5; physiological direction left-to-right; experimental; PMID:16282322)

Literature: PMID:14298835, PMID:14170322, PMID:2477054

Enzyme classification: EC 1.10.3.4, o-aminophenol oxidase
Gene Ontology function: GO:0050149 o-aminophenol oxidase activity
Cross-references: MetaCyc O-AMINOPHENOL-OXIDASE-RXN; KEGG R00074
Rhea entry RHEA:40963.
